Pathway figure: Interaction between lipid metabolism and macrophage polarization in atherosclerosis
Paper: Interaction between lipid metabolism and macrophage polarization in atherosclerosis. Xinge Wang, et al. iScience. 2025 Apr 18;28(4). PMC11978336, F1
Possible Homo sapiens genes, matched automatically to the figure's text: PC, LPA, BAX

Caption: Low-density lipoprotein (LDL)-associated lipids promote atherosclerotic lesions① Main constituent of LDL, phosphatidylcholine (PC), is oxidized and converted to lysophosphatidylcholine (LPC), which regulates the expression of Bax and Bcl-2 through activation of GPR4, inducing apoptosis of vascular endothelial cells, and promoting atherosclerosis; ② LPC is hydrolyzed to lysophosphatidic acid (LPA) by autotaxin (ATX). LPA activates the extracellular signal-regulated kinase ½ (ERK1/2) pathway by stimulating lysophosphatidic acid receptor 1 (LPA1), promoting the proliferation and migration of vascular smooth muscle cells, and contributing to atherosclerosis
